SMPD3: pathway-derived functional interactions
Reactome functional interaction network. Organism: Homo sapiens.

SMPD3 acts on and is inhibited (-) by [activation, inhibition] EGF.
SMPD3 is acted on by [activation, same complex, shared input] NSMAF, TNF, TNFRSF1A.
SMPD3 is acted on by [activation] BIRC3, CRADD, MADD, RIPK1, TRADD, TRAF2.
SMPD3 is acted on by [expression control] ESR1, REST.
SMPD3 is functionally linked, without direction, to [same complex, shared input] RACK1.